peptide deformylase
KEGG ortholog K01462
Symbol: PDF, def
EC: 3.5.1.88

Functional classification:
KEGG Orthology (KO) > Not Included in Pathway or Brite > Unclassified: metabolism > Enzymes with EC numbers
Enzymes > 3. Hydrolases > 3.5  Acting on carbon-nitrogen bonds, other than peptide bonds > 3.5.1  In linear amides > 3.5.1.88  peptide deformylase

Genes in model organisms:
Homo sapiens (human): PDF
Mus musculus (house mouse): Pdf
Drosophila melanogaster (fruit fly): CG31278, CG31373
Arabidopsis thaliana (thale cress): PDF1A, PDF1B
Escherichia coli K-12 MG1655: def
Bacillus subtilis subsp. subtilis 168: def
Rattus norvegicus (rat): Pdf
Danio rerio (zebrafish): pdf
Oryza sativa japonica (Japanese rice): OsJ_02204, OsJ_02762, 9269695
Mycobacterium tuberculosis H37Rv: def
Pseudomonas aeruginosa PAO1: def
Synechocystis sp. PCC 6803: def

Cross-references:
COG: COG0242
GO: 0042586

References:
Giglione C et al. Identification of eukaryotic peptide deformylases reveals universality of N-terminal protein processing mechanisms. EMBO J 19:5916-29 (2000) doi:10.1093/emboj/19.21.5916
